TPD52L2 (Homo sapiens): relations recorded in Comparative Toxicogenomics Database
Gene-to-gene relations here were derived automatically, often by joining two papers through a shared chemical. They need not mean that one gene acts on the other.

TPD52L2 has its expression controlled by FGF2 [PMID 37664457]; INS [PMID 28628672].
TPD52L2 has its state changed by ABCB1 [PMID 25728017, 28903495]; ALAD [PMID 16341691, 19515364, 20510440, 28903495, 30025905, 30081045]; ALDH2 [PMID 28212632, 28903495]; BACH1 [PMID 28903495, 36096218]; GCLM [PMID 25728017, 28903495]; GSTT1 [PMID 25728017, 28903495]; HECTD4 [PMID 28212632, 28903495]; MT2A [PMID 22005883, 28903495]; MYL2 [PMID 28212632, 28903495]; OGA; SLC11A2 [PMID 25483413, 28903495]; SLC4A7 [PMID 17687451, 28903495]; STIM1 [PMID 24953315, 28903495]; TRPC1 [PMID 24953315, 28903495]; VDR [PMID 19515364, 20692022, 23433214, 28903495].
TPD52L2 is affected by 2-amino-14,16-dimethyloctadecan-3-ol [PMID 32044396]; 2-methylcholine [PMID 21179406]; 3-isobutyl-1-methyl-7H-xanthine [PMID 28628672]; Arsenic [PMID 21291286]; Arsenic Trioxide [PMID 20458559]; Bisphenol B [PMID 34186270]; Delta(9)-tetrahydrocannabinol [PMID 18163980]; FR900359 [PMID 37730182]; acetylsalicylic acid [PMID 15928584]; acrylamide [PMID 32763439]; aristolochic acid A [PMID 33212167]; arsenite(3-) [PMID 23974009]; atrazine [PMID 22378314]; benzene [PMID 19162166]; benzo[a]pyrene [PMID 22228805, 26238291]; bisphenol A [PMID 34186270, 37567409]; bisphenol F [PMID 28628672]; caffeine [PMID 35688186]; coumarin [PMID 35688186]; cyclosporin A [PMID 20106945, 25562108]; dexamethasone [PMID 28628672]; enzyme inhibitor [PMID 23301498]; hexadecanoic acid [PMID 28073184]; indometacin [PMID 28628672]; isobutanol [PMID 29432896].
TPD52L2 is affected by ivermectin [PMID 32959892]; lead(0) [PMID 28903495]; ozone [PMID 35430440]; phenethyl isothiocyanate; pyrimidifen [PMID 33512557]; rotenone [PMID 33512557]; testosterone enanthate [PMID 17440010]; valproic acid [PMID 23179753, 29154799].